MNXR116843: RXN-11305.c

Reaction: L-alanine + dihydroxyacetone phosphate = serinol phosphate + pyruvate
Mass and charge balanced.
Compounds:
- L-alanine (MNXM1105732; chebi:57972), C3H7NO2, charge 0, SMILES C[C@H]([NH3+])C(=O)[O-]
- dihydroxyacetone phosphate (MNXM77; chebi:57642), C3H5O6P, charge -2, SMILES O=C(CO)COP(=O)([O-])[O-]
- serinol phosphate (MNXM12933; metacycM:CPD-12266), C3H9NO5P, charge -1, SMILES [NH3+]C(CO)COP(=O)([O-])[O-]
- pyruvate (MNXM23; chebi:15361), C3H3O3, charge -1, SMILES CC(=O)C(=O)[O-]
EC numbers: 2.6.1.-; 2.6.1.M7

The same reaction in each source database:
- MetaCyc RXN-11305: serinol phosphate + pyruvate <=> glycerone phosphate + L-alanine
- ModelSEED rxn21621 (RXN-11305.c): L-Alanine + Glycerone-phosphate = Pyruvate + serinol phosphate
